Possible Homo sapiens genes, matched automatically to the figure's text: CYP11A1, HSD3B1, HSD17B1

Caption: Synthesis of estrogen, progesterone and testosterone from cholesterol. Pregnenolone is the first product from cholesterol, and can be further processed through 2 pathways, both leading eventually to testosterone (producing progesterone along the way via one pathway), and estradiol as an end product. Here, enzymes such as CYP17 and CYP19 (aromatase) are particularly important and could substantially modulate local (tissue) levels of sex hormones.
Paper: Sex Steroid Signaling: Implications for Lung Diseases. Venkatachalem Sathish, et al. Pharmacol Ther. ;150:94-108. PMC4523383, F1
Pathway figure: Synthesis of estrogen, progesterone and testosterone from cholesterol
